3-deoxyoctulosonase
EC 3.2.1.144
Class: Hydrolases > Glycosylases > Glycosidases, i.e. enzymes that hydrolyse O- and S-glycosyl compounds
Systematic name: 3-deoxyoctulosonyl-lipopolysaccharide hydrolase
Also called: alpha-Kdo-ase

Reaction:
- 3-deoxyoctulosonyl-lipopolysaccharide + H2O = 3-deoxyoctulosonic acid + lipopolysaccharide

Reactions in KEGG:
- 1-PEtN-KDO2-lipid A + H2O <=> 1-PEtN-KDO-lipid A + 3-Deoxy-D-manno-octulosonate (R12219)
- 3-Deoxyoctulosonyl-lipopolysaccharide + H2O <=> 3-Deoxy-D-manno-octulosonate + Lipopolysaccharide (R06054)

Substrates:
- 3-deoxyoctulosonyl-lipopolysaccharide; H2O

Products:
- 3-deoxyoctulosonic acid; lipopolysaccharide

Pathways:
- Lipopolysaccharide biosynthesis (map00540)
- Metabolic pathways (map01100)

Comment:
- Releases Kdo (alpha- and beta-linked 3-deoxy-D-manno-octulosonic acid) from different lipopolysaccharides, including Re-LPS from Escherichia coli and Salmonella, Rd-LPS from S. minnesota, and de-O-acyl-re-LPS. 4-Methylumbelliferyl-alpha-Kdo (alpha-Kdo-OMec) is also a substrate.

Orthologs:
- 3-deoxy-D-manno-octulosonic acid-hydrolase (kdoH1, K23082)

History:
- EC 3.2.1.144 created 2000

References:
- Li YT et al. alpha-KDOase activity in oyster and synthesis of alpha- and beta-4-methylumbelliferyl ketosides of 3-deoxy-D-manno-octulosonic acid. J Biol Chem 272:26419-24 (1997) PMID:9334217
